BioModels MODEL9087474843: Hayer2005_AMPAR_CaMKII_weak_coupling (part 6 of 7)

Publication: PMID 16110334

270. PP1_PSD_slash_PP1_minus_active_PSD_slash_PP1_sbo_13_sbc__1: AMPAR_memb_slash_A845_star__B831_star_845_star_ [geometry_sbo_1_sbc_] + PP1_PSD_slash_PP1_minus_active_PSD [geometry_sbo_1_sbc_] <=> PP1_PSD_slash_PP1_minus_active_PSD_slash_PP1_sbo_13_sbc__slash_PP1_sbo_13_sbc__cplx [geometry_sbo_1_sbc_]
   rate = k1 * AMPAR_memb_slash_A845_star__B831_star_845_star_ * PP1_PSD_slash_PP1_minus_active_PSD - k2 * PP1_PSD_slash_PP1_minus_active_PSD_slash_PP1_sbo_13_sbc__slash_PP1_sbo_13_sbc__cplx
   with k1 = 8.7498e-18 litre^2 10^-6 mole^-1 second^-1, k2 = 6.8e-18 litre second^-1
271. PP1_PSD_slash_PP1_minus_active_PSD_slash_PP1_sbo_13_sbc__2: PP1_PSD_slash_PP1_minus_active_PSD_slash_PP1_sbo_13_sbc__slash_PP1_sbo_13_sbc__cplx [geometry_sbo_1_sbc_] => AMPAR_memb_slash_A845_star__B831_star_ [geometry_sbo_1_sbc_] + PP1_PSD_slash_PP1_minus_active_PSD [geometry_sbo_1_sbc_]
   rate = k3 * PP1_PSD_slash_PP1_minus_active_PSD_slash_PP1_sbo_13_sbc__slash_PP1_sbo_13_sbc__cplx
   with k3 = 1.7e-18 litre second^-1
272. PP1_PSD_slash_PP1_minus_active_PSD_slash_PP1_sbo_14_sbc__1: AMPAR_memb_slash_A_B831_star_845_star_ [geometry_sbo_1_sbc_] + PP1_PSD_slash_PP1_minus_active_PSD [geometry_sbo_1_sbc_] <=> PP1_PSD_slash_PP1_minus_active_PSD_slash_PP1_sbo_14_sbc__slash_PP1_sbo_14_sbc__cplx [geometry_sbo_1_sbc_]
   rate = k1 * AMPAR_memb_slash_A_B831_star_845_star_ * PP1_PSD_slash_PP1_minus_active_PSD - k2 * PP1_PSD_slash_PP1_minus_active_PSD_slash_PP1_sbo_14_sbc__slash_PP1_sbo_14_sbc__cplx
   with k1 = 8.7498e-18 litre^2 10^-6 mole^-1 second^-1, k2 = 6.8e-18 litre second^-1
273. PP1_PSD_slash_PP1_minus_active_PSD_slash_PP1_sbo_14_sbc__2: PP1_PSD_slash_PP1_minus_active_PSD_slash_PP1_sbo_14_sbc__slash_PP1_sbo_14_sbc__cplx [geometry_sbo_1_sbc_] => AMPAR_memb_slash_A_B831_star_ [geometry_sbo_1_sbc_] + PP1_PSD_slash_PP1_minus_active_PSD [geometry_sbo_1_sbc_]
   rate = k3 * PP1_PSD_slash_PP1_minus_active_PSD_slash_PP1_sbo_14_sbc__slash_PP1_sbo_14_sbc__cplx
   with k3 = 1.7e-18 litre second^-1
274. PP1_PSD_slash_PP1_minus_active_PSD_slash_PP1_sbo_15_sbc__1: AMPAR_memb_slash_A845_star__B831_star_ [geometry_sbo_1_sbc_] + PP1_PSD_slash_PP1_minus_active_PSD [geometry_sbo_1_sbc_] <=> PP1_PSD_slash_PP1_minus_active_PSD_slash_PP1_sbo_15_sbc__slash_PP1_sbo_15_sbc__cplx [geometry_sbo_1_sbc_]
   rate = k1 * AMPAR_memb_slash_A845_star__B831_star_ * PP1_PSD_slash_PP1_minus_active_PSD - k2 * PP1_PSD_slash_PP1_minus_active_PSD_slash_PP1_sbo_15_sbc__slash_PP1_sbo_15_sbc__cplx
   with k1 = 8.7498e-18 litre^2 10^-6 mole^-1 second^-1, k2 = 6.8e-18 litre second^-1
275. PP1_PSD_slash_PP1_minus_active_PSD_slash_PP1_sbo_15_sbc__2: PP1_PSD_slash_PP1_minus_active_PSD_slash_PP1_sbo_15_sbc__slash_PP1_sbo_15_sbc__cplx [geometry_sbo_1_sbc_] => AMPAR_memb_slash_A_B831_star_ [geometry_sbo_1_sbc_] + PP1_PSD_slash_PP1_minus_active_PSD [geometry_sbo_1_sbc_]
   rate = k3 * PP1_PSD_slash_PP1_minus_active_PSD_slash_PP1_sbo_15_sbc__slash_PP1_sbo_15_sbc__cplx
   with k3 = 1.7e-18 litre second^-1
276. PP1_PSD_slash_PP1_minus_active_PSD_slash_PP1_sbo_16_sbc__1: AMPAR_memb_slash_A835_star_845_star__B835_star_845_star_ [geometry_sbo_1_sbc_] + PP1_PSD_slash_PP1_minus_active_PSD [geometry_sbo_1_sbc_] <=> PP1_PSD_slash_PP1_minus_active_PSD_slash_PP1_sbo_16_sbc__slash_PP1_sbo_16_sbc__cplx [geometry_sbo_1_sbc_]
   rate = k1 * AMPAR_memb_slash_A835_star_845_star__B835_star_845_star_ * PP1_PSD_slash_PP1_minus_active_PSD - k2 * PP1_PSD_slash_PP1_minus_active_PSD_slash_PP1_sbo_16_sbc__slash_PP1_sbo_16_sbc__cplx
   with k1 = 8.7498e-18 litre^2 10^-6 mole^-1 second^-1, k2 = 6.8e-18 litre second^-1
277. PP1_PSD_slash_PP1_minus_active_PSD_slash_PP1_sbo_16_sbc__2: PP1_PSD_slash_PP1_minus_active_PSD_slash_PP1_sbo_16_sbc__slash_PP1_sbo_16_sbc__cplx [geometry_sbo_1_sbc_] => AMPAR_memb_slash_A831_star__B831_star_845_star_ [geometry_sbo_1_sbc_] + PP1_PSD_slash_PP1_minus_active_PSD [geometry_sbo_1_sbc_]
   rate = k3 * PP1_PSD_slash_PP1_minus_active_PSD_slash_PP1_sbo_16_sbc__slash_PP1_sbo_16_sbc__cplx
   with k3 = 1.7e-18 litre second^-1
278. PP1_PSD_slash_PP1_minus_active_PSD_slash_PP1_sbo_17_sbc__1: AMPAR_memb_slash_A835_star_845_star__B835_star_845_star_ [geometry_sbo_1_sbc_] + PP1_PSD_slash_PP1_minus_active_PSD [geometry_sbo_1_sbc_] <=> PP1_PSD_slash_PP1_minus_active_PSD_slash_PP1_sbo_17_sbc__slash_PP1_sbo_17_sbc__cplx [geometry_sbo_1_sbc_]
   rate = k1 * AMPAR_memb_slash_A835_star_845_star__B835_star_845_star_ * PP1_PSD_slash_PP1_minus_active_PSD - k2 * PP1_PSD_slash_PP1_minus_active_PSD_slash_PP1_sbo_17_sbc__slash_PP1_sbo_17_sbc__cplx
   with k1 = 8.7498e-18 litre^2 10^-6 mole^-1 second^-1, k2 = 6.8e-18 litre second^-1
279. PP1_PSD_slash_PP1_minus_active_PSD_slash_PP1_sbo_17_sbc__2: PP1_PSD_slash_PP1_minus_active_PSD_slash_PP1_sbo_17_sbc__slash_PP1_sbo_17_sbc__cplx [geometry_sbo_1_sbc_] => AMPAR_memb_slash_A831_star_845_star__B831_star_ [geometry_sbo_1_sbc_] + PP1_PSD_slash_PP1_minus_active_PSD [geometry_sbo_1_sbc_]
   rate = k3 * PP1_PSD_slash_PP1_minus_active_PSD_slash_PP1_sbo_17_sbc__slash_PP1_sbo_17_sbc__cplx
   with k3 = 1.7e-18 litre second^-1
280. PP1_PSD_slash_PP1_minus_active_PSD_slash_PP1_sbo_18_sbc__1: AMPAR_memb_slash_A831_star__B831_star_845_star_ [geometry_sbo_1_sbc_] + PP1_PSD_slash_PP1_minus_active_PSD [geometry_sbo_1_sbc_] <=> PP1_PSD_slash_PP1_minus_active_PSD_slash_PP1_sbo_18_sbc__slash_PP1_sbo_18_sbc__cplx [geometry_sbo_1_sbc_]
   rate = k1 * AMPAR_memb_slash_A831_star__B831_star_845_star_ * PP1_PSD_slash_PP1_minus_active_PSD - k2 * PP1_PSD_slash_PP1_minus_active_PSD_slash_PP1_sbo_18_sbc__slash_PP1_sbo_18_sbc__cplx
   with k1 = 8.7498e-18 litre^2 10^-6 mole^-1 second^-1, k2 = 6.8e-18 litre second^-1
281. PP1_PSD_slash_PP1_minus_active_PSD_slash_PP1_sbo_18_sbc__2: PP1_PSD_slash_PP1_minus_active_PSD_slash_PP1_sbo_18_sbc__slash_PP1_sbo_18_sbc__cplx [geometry_sbo_1_sbc_] => AMPAR_memb_slash_A831_star__B831_star_ [geometry_sbo_1_sbc_] + PP1_PSD_slash_PP1_minus_active_PSD [geometry_sbo_1_sbc_]
   rate = k3 * PP1_PSD_slash_PP1_minus_active_PSD_slash_PP1_sbo_18_sbc__slash_PP1_sbo_18_sbc__cplx
   with k3 = 1.7e-18 litre second^-1
282. PP1_PSD_slash_PP1_minus_active_PSD_slash_PP1_sbo_19_sbc__1: AMPAR_memb_slash_A831_star_845_star__B831_star_ [geometry_sbo_1_sbc_] + PP1_PSD_slash_PP1_minus_active_PSD [geometry_sbo_1_sbc_] <=> PP1_PSD_slash_PP1_minus_active_PSD_slash_PP1_sbo_19_sbc__slash_PP1_sbo_19_sbc__cplx [geometry_sbo_1_sbc_]
   rate = k1 * AMPAR_memb_slash_A831_star_845_star__B831_star_ * PP1_PSD_slash_PP1_minus_active_PSD - k2 * PP1_PSD_slash_PP1_minus_active_PSD_slash_PP1_sbo_19_sbc__slash_PP1_sbo_19_sbc__cplx
   with k1 = 8.7498e-18 litre^2 10^-6 mole^-1 second^-1, k2 = 6.8e-18 litre second^-1
283. PP1_PSD_slash_PP1_minus_active_PSD_slash_PP1_sbo_19_sbc__2: PP1_PSD_slash_PP1_minus_active_PSD_slash_PP1_sbo_19_sbc__slash_PP1_sbo_19_sbc__cplx [geometry_sbo_1_sbc_] => AMPAR_memb_slash_A831_star__B831_star_ [geometry_sbo_1_sbc_] + PP1_PSD_slash_PP1_minus_active_PSD [geometry_sbo_1_sbc_]
   rate = k3 * PP1_PSD_slash_PP1_minus_active_PSD_slash_PP1_sbo_19_sbc__slash_PP1_sbo_19_sbc__cplx
   with k3 = 1.7e-18 litre second^-1
284. PP1_PSD_slash_PP1_minus_active_PSD_slash_PP1_sbo_20_sbc__1: AMPAR_memb_slash_A_B831_star_845_star_ [geometry_sbo_1_sbc_] + PP1_PSD_slash_PP1_minus_active_PSD [geometry_sbo_1_sbc_] <=> PP1_PSD_slash_PP1_minus_active_PSD_slash_PP1_sbo_20_sbc__slash_PP1_sbo_20_sbc__cplx [geometry_sbo_1_sbc_]
   rate = k1 * AMPAR_memb_slash_A_B831_star_845_star_ * PP1_PSD_slash_PP1_minus_active_PSD - k2 * PP1_PSD_slash_PP1_minus_active_PSD_slash_PP1_sbo_20_sbc__slash_PP1_sbo_20_sbc__cplx
   with k1 = 8.7498e-18 litre^2 10^-6 mole^-1 second^-1, k2 = 1.4e-17 litre second^-1
285. PP1_PSD_slash_PP1_minus_active_PSD_slash_PP1_sbo_20_sbc__2: PP1_PSD_slash_PP1_minus_active_PSD_slash_PP1_sbo_20_sbc__slash_PP1_sbo_20_sbc__cplx [geometry_sbo_1_sbc_] => AMPAR_memb_slash_A_B845_star_ [geometry_sbo_1_sbc_] + PP1_PSD_slash_PP1_minus_active_PSD [geometry_sbo_1_sbc_]
   rate = k3 * PP1_PSD_slash_PP1_minus_active_PSD_slash_PP1_sbo_20_sbc__slash_PP1_sbo_20_sbc__cplx
   with k3 = 3.5e-18 litre second^-1
286. PP1_PSD_slash_PP1_minus_active_PSD_slash_PP1_sbo_21_sbc__1: AMPAR_memb_slash_A845_star__B831_star_845_star_ [geometry_sbo_1_sbc_] + PP1_PSD_slash_PP1_minus_active_PSD [geometry_sbo_1_sbc_] <=> PP1_PSD_slash_PP1_minus_active_PSD_slash_PP1_sbo_21_sbc__slash_PP1_sbo_21_sbc__cplx [geometry_sbo_1_sbc_]
   rate = k1 * AMPAR_memb_slash_A845_star__B831_star_845_star_ * PP1_PSD_slash_PP1_minus_active_PSD - k2 * PP1_PSD_slash_PP1_minus_active_PSD_slash_PP1_sbo_21_sbc__slash_PP1_sbo_21_sbc__cplx
   with k1 = 8.7498e-18 litre^2 10^-6 mole^-1 second^-1, k2 = 1.4e-17 litre second^-1
287. PP1_PSD_slash_PP1_minus_active_PSD_slash_PP1_sbo_21_sbc__2: PP1_PSD_slash_PP1_minus_active_PSD_slash_PP1_sbo_21_sbc__slash_PP1_sbo_21_sbc__cplx [geometry_sbo_1_sbc_] => AMPAR_memb_slash_A845_star__B845_star_ [geometry_sbo_1_sbc_] + PP1_PSD_slash_PP1_minus_active_PSD [geometry_sbo_1_sbc_]
   rate = k3 * PP1_PSD_slash_PP1_minus_active_PSD_slash_PP1_sbo_21_sbc__slash_PP1_sbo_21_sbc__cplx
   with k3 = 3.5e-18 litre second^-1
288. PP1_PSD_slash_PP1_minus_active_PSD_slash_PP1_sbo_22_sbc__1: AMPAR_memb_slash_A845_star__B831_star_ [geometry_sbo_1_sbc_] + PP1_PSD_slash_PP1_minus_active_PSD [geometry_sbo_1_sbc_] <=> PP1_PSD_slash_PP1_minus_active_PSD_slash_PP1_sbo_22_sbc__slash_PP1_sbo_22_sbc__cplx [geometry_sbo_1_sbc_]
   rate = k1 * AMPAR_memb_slash_A845_star__B831_star_ * PP1_PSD_slash_PP1_minus_active_PSD - k2 * PP1_PSD_slash_PP1_minus_active_PSD_slash_PP1_sbo_22_sbc__slash_PP1_sbo_22_sbc__cplx
   with k1 = 8.7498e-18 litre^2 10^-6 mole^-1 second^-1, k2 = 1.4e-17 litre second^-1
289. PP1_PSD_slash_PP1_minus_active_PSD_slash_PP1_sbo_22_sbc__2: PP1_PSD_slash_PP1_minus_active_PSD_slash_PP1_sbo_22_sbc__slash_PP1_sbo_22_sbc__cplx [geometry_sbo_1_sbc_] => AMPAR_memb_slash_A845_star__B [geometry_sbo_1_sbc_] + PP1_PSD_slash_PP1_minus_active_PSD [geometry_sbo_1_sbc_]
   rate = k3 * PP1_PSD_slash_PP1_minus_active_PSD_slash_PP1_sbo_22_sbc__slash_PP1_sbo_22_sbc__cplx
   with k3 = 3.5e-18 litre second^-1
290. PP1_PSD_slash_PP1_minus_active_PSD_slash_PP1_sbo_23_sbc__1: AMPAR_memb_slash_A_B831_star_ [geometry_sbo_1_sbc_] + PP1_PSD_slash_PP1_minus_active_PSD [geometry_sbo_1_sbc_] <=> PP1_PSD_slash_PP1_minus_active_PSD_slash_PP1_sbo_23_sbc__slash_PP1_sbo_23_sbc__cplx [geometry_sbo_1_sbc_]
   rate = k1 * AMPAR_memb_slash_A_B831_star_ * PP1_PSD_slash_PP1_minus_active_PSD - k2 * PP1_PSD_slash_PP1_minus_active_PSD_slash_PP1_sbo_23_sbc__slash_PP1_sbo_23_sbc__cplx
   with k1 = 8.7498e-18 litre^2 10^-6 mole^-1 second^-1, k2 = 1.4e-17 litre second^-1
291. PP1_PSD_slash_PP1_minus_active_PSD_slash_PP1_sbo_23_sbc__2: PP1_PSD_slash_PP1_minus_active_PSD_slash_PP1_sbo_23_sbc__slash_PP1_sbo_23_sbc__cplx [geometry_sbo_1_sbc_] => AMPAR_memb_slash_A_B [geometry_sbo_1_sbc_] + PP1_PSD_slash_PP1_minus_active_PSD [geometry_sbo_1_sbc_]
   rate = k3 * PP1_PSD_slash_PP1_minus_active_PSD_slash_PP1_sbo_23_sbc__slash_PP1_sbo_23_sbc__cplx
   with k3 = 3.5e-18 litre second^-1
292. PP1_PSD_slash_PP1_minus_active_PSD_slash_PP1_sbo_24_sbc__1: AMPAR_memb_slash_A835_star_845_star__B835_star_845_star_ [geometry_sbo_1_sbc_] + PP1_PSD_slash_PP1_minus_active_PSD [geometry_sbo_1_sbc_] <=> PP1_PSD_slash_PP1_minus_active_PSD_slash_PP1_sbo_24_sbc__slash_PP1_sbo_24_sbc__cplx [geometry_sbo_1_sbc_]
   rate = k1 * AMPAR_memb_slash_A835_star_845_star__B835_star_845_star_ * PP1_PSD_slash_PP1_minus_active_PSD - k2 * PP1_PSD_slash_PP1_minus_active_PSD_slash_PP1_sbo_24_sbc__slash_PP1_sbo_24_sbc__cplx
   with k1 = 8.7498e-18 litre^2 10^-6 mole^-1 second^-1, k2 = 1.4e-17 litre second^-1
293. PP1_PSD_slash_PP1_minus_active_PSD_slash_PP1_sbo_24_sbc__2: PP1_PSD_slash_PP1_minus_active_PSD_slash_PP1_sbo_24_sbc__slash_PP1_sbo_24_sbc__cplx [geometry_sbo_1_sbc_] => AMPAR_memb_slash_A845_star__B831_star_845_star_ [geometry_sbo_1_sbc_] + PP1_PSD_slash_PP1_minus_active_PSD [geometry_sbo_1_sbc_]
   rate = k3 * PP1_PSD_slash_PP1_minus_active_PSD_slash_PP1_sbo_24_sbc__slash_PP1_sbo_24_sbc__cplx
   with k3 = 3.5e-18 litre second^-1
294. PP1_PSD_slash_PP1_minus_active_PSD_slash_PP1_sbo_25_sbc__1: AMPAR_memb_slash_A831_star__B831_star_845_star_ [geometry_sbo_1_sbc_] + PP1_PSD_slash_PP1_minus_active_PSD [geometry_sbo_1_sbc_] <=> PP1_PSD_slash_PP1_minus_active_PSD_slash_PP1_sbo_25_sbc__slash_PP1_sbo_25_sbc__cplx [geometry_sbo_1_sbc_]
   rate = k1 * AMPAR_memb_slash_A831_star__B831_star_845_star_ * PP1_PSD_slash_PP1_minus_active_PSD - k2 * PP1_PSD_slash_PP1_minus_active_PSD_slash_PP1_sbo_25_sbc__slash_PP1_sbo_25_sbc__cplx
   with k1 = 8.7498e-18 litre^2 10^-6 mole^-1 second^-1, k2 = 1.4e-17 litre second^-1
295. PP1_PSD_slash_PP1_minus_active_PSD_slash_PP1_sbo_25_sbc__2: PP1_PSD_slash_PP1_minus_active_PSD_slash_PP1_sbo_25_sbc__slash_PP1_sbo_25_sbc__cplx [geometry_sbo_1_sbc_] => AMPAR_memb_slash_A_B831_star_845_star_ [geometry_sbo_1_sbc_] + PP1_PSD_slash_PP1_minus_active_PSD [geometry_sbo_1_sbc_]
   rate = k3 * PP1_PSD_slash_PP1_minus_active_PSD_slash_PP1_sbo_25_sbc__slash_PP1_sbo_25_sbc__cplx
   with k3 = 3.5e-18 litre second^-1
296. PP1_PSD_slash_PP1_minus_active_PSD_slash_PP1_sbo_26_sbc__1: AMPAR_memb_slash_A831_star_845_star__B831_star_ [geometry_sbo_1_sbc_] + PP1_PSD_slash_PP1_minus_active_PSD [geometry_sbo_1_sbc_] <=> PP1_PSD_slash_PP1_minus_active_PSD_slash_PP1_sbo_26_sbc__slash_PP1_sbo_26_sbc__cplx [geometry_sbo_1_sbc_]
   rate = k1 * AMPAR_memb_slash_A831_star_845_star__B831_star_ * PP1_PSD_slash_PP1_minus_active_PSD - k2 * PP1_PSD_slash_PP1_minus_active_PSD_slash_PP1_sbo_26_sbc__slash_PP1_sbo_26_sbc__cplx
   with k1 = 8.7498e-18 litre^2 10^-6 mole^-1 second^-1, k2 = 1.4e-17 litre second^-1
297. PP1_PSD_slash_PP1_minus_active_PSD_slash_PP1_sbo_26_sbc__2: PP1_PSD_slash_PP1_minus_active_PSD_slash_PP1_sbo_26_sbc__slash_PP1_sbo_26_sbc__cplx [geometry_sbo_1_sbc_] => AMPAR_memb_slash_A845_star__B831_star_ [geometry_sbo_1_sbc_] + PP1_PSD_slash_PP1_minus_active_PSD [geometry_sbo_1_sbc_]
   rate = k3 * PP1_PSD_slash_PP1_minus_active_PSD_slash_PP1_sbo_26_sbc__slash_PP1_sbo_26_sbc__cplx
   with k3 = 3.5e-18 litre second^-1
298. PP1_PSD_slash_PP1_minus_active_PSD_slash_PP1_sbo_27_sbc__1: AMPAR_memb_slash_A831_star__B831_star_ [geometry_sbo_1_sbc_] + PP1_PSD_slash_PP1_minus_active_PSD [geometry_sbo_1_sbc_] <=> PP1_PSD_slash_PP1_minus_active_PSD_slash_PP1_sbo_27_sbc__slash_PP1_sbo_27_sbc__cplx [geometry_sbo_1_sbc_]
   rate = k1 * AMPAR_memb_slash_A831_star__B831_star_ * PP1_PSD_slash_PP1_minus_active_PSD - k2 * PP1_PSD_slash_PP1_minus_active_PSD_slash_PP1_sbo_27_sbc__slash_PP1_sbo_27_sbc__cplx
   with k1 = 8.7498e-18 litre^2 10^-6 mole^-1 second^-1, k2 = 1.4e-17 litre second^-1
299. PP1_PSD_slash_PP1_minus_active_PSD_slash_PP1_sbo_27_sbc__2: PP1_PSD_slash_PP1_minus_active_PSD_slash_PP1_sbo_27_sbc__slash_PP1_sbo_27_sbc__cplx [geometry_sbo_1_sbc_] => AMPAR_memb_slash_A_B831_star_ [geometry_sbo_1_sbc_] + PP1_PSD_slash_PP1_minus_active_PSD [geometry_sbo_1_sbc_]
   rate = k3 * PP1_PSD_slash_PP1_minus_active_PSD_slash_PP1_sbo_27_sbc__slash_PP1_sbo_27_sbc__cplx
   with k3 = 3.5e-18 litre second^-1
300. PP1_PSD_slash_PP1_minus_active_PSD_slash_PP1_sbo_28_sbc__1: AMPAR_memb_slash_A835_star_845_star__B835_star_845_star_ [geometry_sbo_1_sbc_] + PP1_PSD_slash_PP1_minus_active_PSD [geometry_sbo_1_sbc_] <=> PP1_PSD_slash_PP1_minus_active_PSD_slash_PP1_sbo_28_sbc__slash_PP1_sbo_28_sbc__cplx [geometry_sbo_1_sbc_]
   rate = k1 * AMPAR_memb_slash_A835_star_845_star__B835_star_845_star_ * PP1_PSD_slash_PP1_minus_active_PSD - k2 * PP1_PSD_slash_PP1_minus_active_PSD_slash_PP1_sbo_28_sbc__slash_PP1_sbo_28_sbc__cplx
   with k1 = 8.7498e-18 litre^2 10^-6 mole^-1 second^-1, k2 = 1.4e-17 litre second^-1
301. PP1_PSD_slash_PP1_minus_active_PSD_slash_PP1_sbo_28_sbc__2: PP1_PSD_slash_PP1_minus_active_PSD_slash_PP1_sbo_28_sbc__slash_PP1_sbo_28_sbc__cplx [geometry_sbo_1_sbc_] => AMPAR_memb_slash_A831_star_845_star__B845_star_ [geometry_sbo_1_sbc_] + PP1_PSD_slash_PP1_minus_active_PSD [geometry_sbo_1_sbc_]
   rate = k3 * PP1_PSD_slash_PP1_minus_active_PSD_slash_PP1_sbo_28_sbc__slash_PP1_sbo_28_sbc__cplx
   with k3 = 3.5e-18 litre second^-1
302. PP1_PSD_slash_PP1_minus_active_PSD_slash_PP1_sbo_29_sbc__1: AMPAR_memb_slash_A831_star__B831_star_845_star_ [geometry_sbo_1_sbc_] + PP1_PSD_slash_PP1_minus_active_PSD [geometry_sbo_1_sbc_] <=> PP1_PSD_slash_PP1_minus_active_PSD_slash_PP1_sbo_29_sbc__slash_PP1_sbo_29_sbc__cplx [geometry_sbo_1_sbc_]
   rate = k1 * AMPAR_memb_slash_A831_star__B831_star_845_star_ * PP1_PSD_slash_PP1_minus_active_PSD - k2 * PP1_PSD_slash_PP1_minus_active_PSD_slash_PP1_sbo_29_sbc__slash_PP1_sbo_29_sbc__cplx
   with k1 = 8.7498e-18 litre^2 10^-6 mole^-1 second^-1, k2 = 1.4e-17 litre second^-1
303. PP1_PSD_slash_PP1_minus_active_PSD_slash_PP1_sbo_29_sbc__2: PP1_PSD_slash_PP1_minus_active_PSD_slash_PP1_sbo_29_sbc__slash_PP1_sbo_29_sbc__cplx [geometry_sbo_1_sbc_] => AMPAR_memb_slash_A831_star__B845_star_ [geometry_sbo_1_sbc_] + PP1_PSD_slash_PP1_minus_active_PSD [geometry_sbo_1_sbc_]
   rate = k3 * PP1_PSD_slash_PP1_minus_active_PSD_slash_PP1_sbo_29_sbc__slash_PP1_sbo_29_sbc__cplx
   with k3 = 3.5e-18 litre second^-1
304. PP1_PSD_slash_PP1_minus_active_PSD_slash_PP1_sbo_30_sbc__1: AMPAR_memb_slash_A831_star_845_star__B831_star_ [geometry_sbo_1_sbc_] + PP1_PSD_slash_PP1_minus_active_PSD [geometry_sbo_1_sbc_] <=> PP1_PSD_slash_PP1_minus_active_PSD_slash_PP1_sbo_30_sbc__slash_PP1_sbo_30_sbc__cplx [geometry_sbo_1_sbc_]
   rate = k1 * AMPAR_memb_slash_A831_star_845_star__B831_star_ * PP1_PSD_slash_PP1_minus_active_PSD - k2 * PP1_PSD_slash_PP1_minus_active_PSD_slash_PP1_sbo_30_sbc__slash_PP1_sbo_30_sbc__cplx
   with k1 = 8.7498e-18 litre^2 10^-6 mole^-1 second^-1, k2 = 1.4e-17 litre second^-1
305. PP1_PSD_slash_PP1_minus_active_PSD_slash_PP1_sbo_30_sbc__2: PP1_PSD_slash_PP1_minus_active_PSD_slash_PP1_sbo_30_sbc__slash_PP1_sbo_30_sbc__cplx [geometry_sbo_1_sbc_] => AMPAR_memb_slash_A831_star_845_star__B [geometry_sbo_1_sbc_] + PP1_PSD_slash_PP1_minus_active_PSD [geometry_sbo_1_sbc_]
   rate = k3 * PP1_PSD_slash_PP1_minus_active_PSD_slash_PP1_sbo_30_sbc__slash_PP1_sbo_30_sbc__cplx
   with k3 = 3.5e-18 litre second^-1
306. PP1_PSD_slash_PP1_minus_active_PSD_slash_PP1_sbo_31_sbc__1: AMPAR_memb_slash_A831_star__B831_star_ [geometry_sbo_1_sbc_] + PP1_PSD_slash_PP1_minus_active_PSD [geometry_sbo_1_sbc_] <=> PP1_PSD_slash_PP1_minus_active_PSD_slash_PP1_sbo_31_sbc__slash_PP1_sbo_31_sbc__cplx [geometry_sbo_1_sbc_]
   rate = k1 * AMPAR_memb_slash_A831_star__B831_star_ * PP1_PSD_slash_PP1_minus_active_PSD - k2 * PP1_PSD_slash_PP1_minus_active_PSD_slash_PP1_sbo_31_sbc__slash_PP1_sbo_31_sbc__cplx
   with k1 = 8.7498e-18 litre^2 10^-6 mole^-1 second^-1, k2 = 1.4e-17 litre second^-1
307. PP1_PSD_slash_PP1_minus_active_PSD_slash_PP1_sbo_31_sbc__2: PP1_PSD_slash_PP1_minus_active_PSD_slash_PP1_sbo_31_sbc__slash_PP1_sbo_31_sbc__cplx [geometry_sbo_1_sbc_] => AMPAR_memb_slash_A831_star__B [geometry_sbo_1_sbc_] + PP1_PSD_slash_PP1_minus_active_PSD [geometry_sbo_1_sbc_]
   rate = k3 * PP1_PSD_slash_PP1_minus_active_PSD_slash_PP1_sbo_31_sbc__slash_PP1_sbo_31_sbc__cplx
   with k3 = 3.5e-18 litre second^-1
308. PKC_minus_active_slash_PKC_minus_phosph_minus_neurogranin_1: CaM_slash_neurogranin [geometry] + PKC_minus_active [geometry] <=> PKC_minus_active_slash_PKC_minus_phosph_minus_neurogranin_slash_PKC_minus_phosph_minus_neurogranin_cplx [geometry]
   rate = k1 * CaM_slash_neurogranin * PKC_minus_active - k2 * PKC_minus_active_slash_PKC_minus_phosph_minus_neurogranin_slash_PKC_minus_phosph_minus_neurogranin_cplx
   with k1 = 9.18005e-18 litre^2 10^-6 mole^-1 second^-1, k2 = 2.106e-16 litre second^-1
   Rates from Huang et al ABB 305:2 570-580 1993
309. PKC_minus_active_slash_PKC_minus_phosph_minus_neurogranin_2: PKC_minus_active_slash_PKC_minus_phosph_minus_neurogranin_slash_PKC_minus_phosph_minus_neurogranin_cplx [geometry] => CaM_slash_neurogranin_star_ [geometry] + PKC_minus_active [geometry]
   rate = k3 * PKC_minus_active_slash_PKC_minus_phosph_minus_neurogranin_slash_PKC_minus_phosph_minus_neurogranin_cplx
   with k3 = 5.22e-17 litre second^-1
310. PKC_minus_active_slash_PKC_minus_phosph_minus_ng_minus_CaM_1: CaM_slash_neurogranin_minus_CaM [geometry] + PKC_minus_active [geometry] <=> PKC_minus_active_slash_PKC_minus_phosph_minus_ng_minus_CaM_slash_PKC_minus_phosph_minus_ng_minus_CaM_cplx [geometry]
   rate = k1 * CaM_slash_neurogranin_minus_CaM * PKC_minus_active - k2 * PKC_minus_active_slash_PKC_minus_phosph_minus_ng_minus_CaM_slash_PKC_minus_phosph_minus_ng_minus_CaM_cplx
   with k1 = 5.50784e-18 litre^2 10^-6 mole^-1 second^-1, k2 = 1.26e-16 litre second^-1
   Rates are 60% those of PKC-phosph-neurogranin. See Huang et al ABB 305:2 570-580 1993
311. PKC_minus_active_slash_PKC_minus_phosph_minus_ng_minus_CaM_2: PKC_minus_active_slash_PKC_minus_phosph_minus_ng_minus_CaM_slash_PKC_minus_phosph_minus_ng_minus_CaM_cplx [geometry] => CaM_slash_CaM [geometry] + CaM_slash_neurogranin_star_ [geometry] + PKC_minus_active [geometry]
   rate = k3 * PKC_minus_active_slash_PKC_minus_phosph_minus_ng_minus_CaM_slash_PKC_minus_phosph_minus_ng_minus_CaM_cplx
   with k3 = 3.15e-17 litre second^-1
312. PKC_minus_active_slash_phosph_minus_AC2_1: AC_slash_AC2 [geometry] + PKC_minus_active [geometry] <=> PKC_minus_active_slash_phosph_minus_AC2_slash_phosph_minus_AC2_cplx [geometry]
   rate = k1 * AC_slash_AC2 * PKC_minus_active - k2 * PKC_minus_active_slash_phosph_minus_AC2_slash_phosph_minus_AC2_cplx
   with k1 = 5.39995e-17 litre^2 10^-6 mole^-1 second^-1, k2 = 1.44e-15 litre second^-1
   Phorbol esters have little effect on AC1 or on the Gs-stimulation of AC2. So in this model we are only dealing with the increase in basal activation of AC2 induced by PKC k1 = 1.66e-6 k2 = 16 k3 =4
313. PKC_minus_active_slash_phosph_minus_AC2_2: PKC_minus_active_slash_phosph_minus_AC2_slash_phosph_minus_AC2_cplx [geometry] => AC_slash_AC2_star_ [geometry] + PKC_minus_active [geometry]
   rate = k3 * PKC_minus_active_slash_phosph_minus_AC2_slash_phosph_minus_AC2_cplx
   with k3 = 3.6e-16 litre second^-1
314. PKC_minus_active_slash_PKC_minus_phosph_minus_neurogranin_PSD_1: CaM_slash_neurogranin_PSD [geometry_sbo_1_sbc_] + PKC_minus_active [geometry] <=> PKC_minus_active_slash_PKC_minus_phosph_minus_neurogranin_PSD_slash_PKC_minus_phosph_minus_neurogranin_PSD_cplx [geometry]
   rate = k1 * CaM_slash_neurogranin_PSD * PKC_minus_active - k2 * PKC_minus_active_slash_PKC_minus_phosph_minus_neurogranin_PSD_slash_PKC_minus_phosph_minus_neurogranin_PSD_cplx
   with k1 = 1.02001e-18 litre^2 10^-6 mole^-1 second^-1, k2 = 2.106e-16 litre second^-1
   Rates from Huang et al ABB 305:2 570-580 1993
315. PKC_minus_active_slash_PKC_minus_phosph_minus_neurogranin_PSD_2: PKC_minus_active_slash_PKC_minus_phosph_minus_neurogranin_PSD_slash_PKC_minus_phosph_minus_neurogranin_PSD_cplx [geometry] => CaM_slash_neurogranin_star__PSD [geometry_sbo_1_sbc_] + PKC_minus_active [geometry]
   rate = k3 * PKC_minus_active_slash_PKC_minus_phosph_minus_neurogranin_PSD_slash_PKC_minus_phosph_minus_neurogranin_PSD_cplx
   with k3 = 5.22e-17 litre second^-1
316. PKC_minus_active_slash_PKC_minus_phosph_minus_ng_minus_CaM_PSD_1: CaM_slash_neurogranin_minus_CaM_PSD [geometry_sbo_1_sbc_] + PKC_minus_active [geometry] <=> PKC_minus_active_slash_PKC_minus_phosph_minus_ng_minus_CaM_PSD_slash_PKC_minus_phosph_minus_ng_minus_CaM_PSD_cplx [geometry]
   rate = k1 * CaM_slash_neurogranin_minus_CaM_PSD * PKC_minus_active - k2 * PKC_minus_active_slash_PKC_minus_phosph_minus_ng_minus_CaM_PSD_slash_PKC_minus_phosph_minus_ng_minus_CaM_PSD_cplx
   with k1 = 6.11982e-19 litre^2 10^-6 mole^-1 second^-1, k2 = 1.26e-16 litre second^-1
   Rates are 60% those of PKC-phosph-neurogranin. See Huang et al ABB 305:2 570-580 1993
317. PKC_minus_active_slash_PKC_minus_phosph_minus_ng_minus_CaM_PSD_2: PKC_minus_active_slash_PKC_minus_phosph_minus_ng_minus_CaM_PSD_slash_PKC_minus_phosph_minus_ng_minus_CaM_PSD_cplx [geometry] => CaM_slash_CaM_minus_PSD [geometry_sbo_1_sbc_] + CaM_slash_neurogranin_star__PSD [geometry_sbo_1_sbc_] + PKC_minus_active [geometry]
   rate = k3 * PKC_minus_active_slash_PKC_minus_phosph_minus_ng_minus_CaM_PSD_slash_PKC_minus_phosph_minus_ng_minus_CaM_PSD_cplx
   with k3 = 3.15e-17 litre second^-1
318. PP1_CaMKII_PSD_slash_PP1_minus_active_CaMKII_PSD_slash_Deph_minus_thr286_1: CaMKII_PSD_slash_CaMKII_minus_thr286_minus_CaM_minus_PSD [geometry_sbo_1_sbc_] + PP1_CaMKII_PSD_slash_PP1_minus_active_CaMKII_PSD [geometry_sbo_1_sbc_] <=> PP1_CaMKII_PSD_slash_PP1_minus_active_CaMKII_PSD_slash_Deph_minus_thr286_slash_Deph_minus_thr286_cplx [geometry_sbo_1_sbc_]
   rate = k1 * CaMKII_PSD_slash_CaMKII_minus_thr286_minus_CaM_minus_PSD * PP1_CaMKII_PSD_slash_PP1_minus_active_CaMKII_PSD - k2 * PP1_CaMKII_PSD_slash_PP1_minus_active_CaMKII_PSD_slash_Deph_minus_thr286_slash_Deph_minus_thr286_cplx
   with k1 = 4.99998e-18 litre^2 10^-6 mole^-1 second^-1, k2 = 8e-18 litre second^-1
319. PP1_CaMKII_PSD_slash_PP1_minus_active_CaMKII_PSD_slash_Deph_minus_thr286_2: PP1_CaMKII_PSD_slash_PP1_minus_active_CaMKII_PSD_slash_Deph_minus_thr286_slash_Deph_minus_thr286_cplx [geometry_sbo_1_sbc_] => CaMKII_PSD_slash_CaMKII_minus_CaM_minus_PSD [geometry_sbo_1_sbc_] + PP1_CaMKII_PSD_slash_PP1_minus_active_CaMKII_PSD [geometry_sbo_1_sbc_]
   rate = k3 * PP1_CaMKII_PSD_slash_PP1_minus_active_CaMKII_PSD_slash_Deph_minus_thr286_slash_Deph_minus_thr286_cplx
   with k3 = 2e-18 litre second^-1
320. PP1_CaMKII_PSD_slash_PP1_minus_active_CaMKII_PSD_slash_Deph_minus_thr286b_1: CaMKII_PSD_slash_CaMKII_minus_thr286_minus_PSD [geometry_sbo_1_sbc_] + PP1_CaMKII_PSD_slash_PP1_minus_active_CaMKII_PSD [geometry_sbo_1_sbc_] <=> PP1_CaMKII_PSD_slash_PP1_minus_active_CaMKII_PSD_slash_Deph_minus_thr286b_slash_Deph_minus_thr286b_cplx [geometry_sbo_1_sbc_]
   rate = k1 * CaMKII_PSD_slash_CaMKII_minus_thr286_minus_PSD * PP1_CaMKII_PSD_slash_PP1_minus_active_CaMKII_PSD - k2 * PP1_CaMKII_PSD_slash_PP1_minus_active_CaMKII_PSD_slash_Deph_minus_thr286b_slash_Deph_minus_thr286b_cplx
   with k1 = 4.99998e-18 litre^2 10^-6 mole^-1 second^-1, k2 = 8e-18 litre second^-1
321. PP1_CaMKII_PSD_slash_PP1_minus_active_CaMKII_PSD_slash_Deph_minus_thr286b_2: PP1_CaMKII_PSD_slash_PP1_minus_active_CaMKII_PSD_slash_Deph_minus_thr286b_slash_Deph_minus_thr286b_cplx [geometry_sbo_1_sbc_] => CaMKII_PSD_slash_CaMKII_minus_PSD [geometry_sbo_1_sbc_] + PP1_CaMKII_PSD_slash_PP1_minus_active_CaMKII_PSD [geometry_sbo_1_sbc_]
   rate = k3 * PP1_CaMKII_PSD_slash_PP1_minus_active_CaMKII_PSD_slash_Deph_minus_thr286b_slash_Deph_minus_thr286b_cplx
   with k3 = 2e-18 litre second^-1
322. PP1_CaMKII_PSD_slash_PP1_minus_active_CaMKII_PSD_slash_Deph_minus_thr305_1: CaMKII_PSD_slash_CaMKII_star__star__star__minus_PSD [geometry_sbo_1_sbc_] + PP1_CaMKII_PSD_slash_PP1_minus_active_CaMKII_PSD [geometry_sbo_1_sbc_] <=> PP1_CaMKII_PSD_slash_PP1_minus_active_CaMKII_PSD_slash_Deph_minus_thr305_slash_Deph_minus_thr305_cplx [geometry_sbo_1_sbc_]
   rate = k1 * CaMKII_PSD_slash_CaMKII_star__star__star__minus_PSD * PP1_CaMKII_PSD_slash_PP1_minus_active_CaMKII_PSD - k2 * PP1_CaMKII_PSD_slash_PP1_minus_active_CaMKII_PSD_slash_Deph_minus_thr305_slash_Deph_minus_thr305_cplx
   with k1 = 4.99998e-18 litre^2 10^-6 mole^-1 second^-1, k2 = 8e-18 litre second^-1
323. PP1_CaMKII_PSD_slash_PP1_minus_active_CaMKII_PSD_slash_Deph_minus_thr305_2: PP1_CaMKII_PSD_slash_PP1_minus_active_CaMKII_PSD_slash_Deph_minus_thr305_slash_Deph_minus_thr305_cplx [geometry_sbo_1_sbc_] => CaMKII_PSD_slash_CaMKII_minus_thr286_minus_PSD [geometry_sbo_1_sbc_] + PP1_CaMKII_PSD_slash_PP1_minus_active_CaMKII_PSD [geometry_sbo_1_sbc_]
   rate = k3 * PP1_CaMKII_PSD_slash_PP1_minus_active_CaMKII_PSD_slash_Deph_minus_thr305_slash_Deph_minus_thr305_cplx
   with k3 = 2e-18 litre second^-1
324. PP1_CaMKII_PSD_slash_PP1_minus_active_CaMKII_PSD_slash_Deph_minus_thr286c_1: CaMKII_PSD_slash_CaMKII_star__star__star__minus_PSD [geometry_sbo_1_sbc_] + PP1_CaMKII_PSD_slash_PP1_minus_active_CaMKII_PSD [geometry_sbo_1_sbc_] <=> PP1_CaMKII_PSD_slash_PP1_minus_active_CaMKII_PSD_slash_Deph_minus_thr286c_slash_Deph_minus_thr286c_cplx [geometry_sbo_1_sbc_]
   rate = k1 * CaMKII_PSD_slash_CaMKII_star__star__star__minus_PSD * PP1_CaMKII_PSD_slash_PP1_minus_active_CaMKII_PSD - k2 * PP1_CaMKII_PSD_slash_PP1_minus_active_CaMKII_PSD_slash_Deph_minus_thr286c_slash_Deph_minus_thr286c_cplx
   with k1 = 4.99998e-18 litre^2 10^-6 mole^-1 second^-1, k2 = 8e-18 litre second^-1
325. PP1_CaMKII_PSD_slash_PP1_minus_active_CaMKII_PSD_slash_Deph_minus_thr286c_2: PP1_CaMKII_PSD_slash_PP1_minus_active_CaMKII_PSD_slash_Deph_minus_thr286c_slash_Deph_minus_thr286c_cplx [geometry_sbo_1_sbc_] => CaMKII_PSD_slash_CaMKII_minus_thr305_minus_PSD [geometry_sbo_1_sbc_] + PP1_CaMKII_PSD_slash_PP1_minus_active_CaMKII_PSD [geometry_sbo_1_sbc_]
   rate = k3 * PP1_CaMKII_PSD_slash_PP1_minus_active_CaMKII_PSD_slash_Deph_minus_thr286c_slash_Deph_minus_thr286c_cplx
   with k3 = 2e-18 litre second^-1
326. PP1_CaMKII_PSD_slash_PP1_minus_active_CaMKII_PSD_slash_Deph_minus_thr305a_1: CaMKII_PSD_slash_CaMKII_minus_thr305_minus_PSD [geometry_sbo_1_sbc_] + PP1_CaMKII_PSD_slash_PP1_minus_active_CaMKII_PSD [geometry_sbo_1_sbc_] <=> PP1_CaMKII_PSD_slash_PP1_minus_active_CaMKII_PSD_slash_Deph_minus_thr305a_slash_Deph_minus_thr305a_cplx [geometry_sbo_1_sbc_]
   rate = k1 * CaMKII_PSD_slash_CaMKII_minus_thr305_minus_PSD * PP1_CaMKII_PSD_slash_PP1_minus_active_CaMKII_PSD - k2 * PP1_CaMKII_PSD_slash_PP1_minus_active_CaMKII_PSD_slash_Deph_minus_thr305a_slash_Deph_minus_thr305a_cplx
   with k1 = 4.99998e-18 litre^2 10^-6 mole^-1 second^-1, k2 = 8e-18 litre second^-1